Il12b+Il23a
Organism: Mus musculus

Receptors in cell-cell communication lists:
- Il12rb1+Il23r: listed by LIANA mouse consensus
- Il23r+Il12rb1: listed by CellChatDB v2; IL12 signalling; secreted signaling; PMID 11114383